Organism: Homo sapiens
Category: Metabolite Pathway / Drug Action

Compounds and other labels in the diagram
Rivastigmine

Pathway: Rivastigmine Drug Metabolism Action Pathway (SMP0143419, PW145087)